microRNA: hsa-miR-1973
Species: Homo sapiens
Database: miRTarBase
Content: experimentally tested microRNA to target interactions; genes are those of the organism named

Weak evidence from HITS-CLIP, PMID 19536157 (1):
SSH3

Weak evidence from PAR-CLIP, PMID 20371350 (1):
- MTFR1L (mitochondrial fission regulator 1 like)

Weak evidence from PAR-CLIP, PMID 23446348 (1):
GINS4

Weak evidence from PAR-CLIP, PMID 23592263 (2):
ALS2CL SLC48A1

Weak evidence from PAR-CLIP, PMID 26701625 (1):
SMCR8
